# 2-hydroxy-6-oxo-6-(2-hydroxyphenoxy)-hexa-2,4-dienoate hydrolase
KEGG ortholog K22717
Symbol: dxnB
EC: 3.7.1.-

Reactions catalysed:
* 2-Hydroxy-6-oxo-6-(2-hydroxyphenyl)-hexa-2,4-dienoate + H2O <=> Salicylate + 2-Hydroxy-2,4-pentadienoate (R05360)
* 2-Hydroxy-6-oxo-6-(2-hydroxyphenoxy)-hexa-2,4-dienoate + H2O <=> 2-Hydroxymuconate + Catechol (R05361)

Pathways:
* Dioxin degradation (map00621)
* Metabolic pathways (map01100)
* Microbial metabolism in diverse environments (map01120)
* Degradation of aromatic compounds (map01220)

Cross-references:
* COG: COG0596

References:
* Armengaud J et al. A functional 4-hydroxysalicylate/hydroxyquinol degradative pathway gene cluster is linked to the initial dibenzo-p-dioxin pathway genes in Sphingomonas sp. strain RW1. J Bacteriol 181:3452-61 (1999) doi:10.1128/JB.181.11.3452-3461.1999
